Compound: Megestrol
KEGG compound C07120
Also called: 17-Hydroxy-6-methylpregna-4,6-diene-3,20-dione

Properties
  Formula: C22H30O3
  Exact mass: 342.2195
  Mol weight: 342.47

Classification
  Lipids > ST  Sterol lipids > ST02 Steroids > ST0203 C21 steroids (gluco/mineralocorticoids, progestogins) and derivatives

Comment
  Same as: D08167

Cross-references
  CAS: 3562-63-8
  PubChem: 9331
  ChEBI: 6722
  LIPIDMAPS: LMST02030177
  NIKKAJI: J14.548C
